Rbm6: innate immunity interactions
Curated in InnateDB. Organism: Mus musculus.

- Complex of 291 interactors (physical association; G3bp1 rna, Mug1 rna, Sepsecs rna, Kif24 rna, Rtn3 rna, Tmem210 rna, Bpifb5 rna, Bcas1 rna, Mamld1 rna, 4933411K16Rik rna, Mfge8 rna, Tead3 rna, Cope rna, P4htm rna, Dnttip1 rna, Rab11fip2 rna, Dnajc10 rna, Src rna, Fbxo28 rna, Fstl4 rna, Mrpl15 rna, Zc3h10 rna, Mob3b rna, Mt4 rna, Bdkrb1 rna, Hmox1 rna, 6030452D12Rik rna, Ubr3 rna, Ikbke rna, Ctnna1 rna, Dcaf7 rna, Kndc1 rna, Camk1g rna, Dcaf5 rna, Hira rna, Ranbp2 rna, Kpnb1 rna, Mink1 rna, BC025446 rna, 1700019G17Rik rna, Ddx17 rna, Taar9 rna, Pgf rna, Mapk8ip2 rna, Rps2 rna, Slc25a4 rna, Chid1 rna, Slc25a1 rna, Pycrl rna, Tmprss3 rna, Gm6460 rna, Draxin rna, Tnxb rna, Fus rna, Rangap1 rna, Stk17b rna, Gtpbp6 rna, Fgfr4 rna, Miox rna, 2310061C15Rik rna, Tnrc6c rna, Nlrc5 rna, Epn1 rna, Dlst rna, Neu1 rna, Asb13 rna, Rere rna, Luc7l2 rna, Srsf1 rna, Ccnc rna, Ebf4 rna, Chd4 rna, Mknk2 rna, Hadh rna, Scarf2 rna, 2310036O22Rik rna, Acsf2 rna, Cxcr4 rna, Ddi2 rna, Mtch2 rna, Zfp692 rna, Ifngr2 rna, March6 rna, Rundc3a rna, Snhg3 rna, Kpna2 rna, Sox15 rna, BC005537 rna, Hdac10 rna, Pcsk7 rna, Npm3 rna, Pfkl rna, Gabarap rna, Serpina10 rna, Ddx51 rna, Sdk2 rna, Csnk1g2 rna, Pi4ka rna, Rnf115 rna, Sumo3 rna, Gnpat rna, Masp2 rna, Tbrg4 rna, Vamp2 rna, Sdf2l1 rna, Alg9 rna, Cth rna, Parvg rna, Tssk5 rna, Sh3rf1 rna, Zranb2 rna, Sec24c rna, Recql5 rna, Psmd6 rna, Parl rna, Rsl24d1 rna, Rnf5 rna, Mdn1 rna, Rab4b rna, Rexo1 rna, Thumpd3 rna, Atp13a2 rna, Pou2af1 rna, Timm23 rna, Chd3 rna, Tmbim6 rna, Ifrd2 rna, Srsf5 rna, Gnas rna, Smg5 rna, Hnrnpab rna, Mal rna, Pex19 rna, Srpr rna, Rnf4 rna, Olfr1163 rna, Traf2 rna, Bap1 rna, Aspa rna, Shisa5 rna, Acaca rna, Ddx50 rna, Olfr684 rna, Rbx1 rna, Coq6 rna, Dtnb rna, Eif4g1 rna, Morc2a rna, Opn5 rna, Anapc2 rna, Lrrc33 rna, Rabggtb rna, Pdia6 rna, Tcf3 rna, Glt8d1 rna, Wdr61 rna, Inhbb rna, Adnp2 rna, Ilf3 rna, Ubp1 rna, Ranbp3 rna, R3hdm1 rna, Mcm7 rna, Xrn2 rna, Hiat1 rna, Mcm4 rna, Pa2g4 rna, P2rx4 rna, Dand5 rna, Slc29a1 rna, Elovl1 rna, Ccna2 rna, Rbm38 rna, Dtymk rna, Appbp2 rna, ORF61 rna, Mef2d rna, Mkrn1 rna, Tkt rna, Ddx49 rna, Dgkz rna, Amy1 rna, Nat10 rna, Ankzf1 rna, Cabin1 rna, Ptp4a2 rna, Lactb2 rna, Pml rna, Imp3 rna, Polr2d rna, Bst2 rna, Emd rna, 2010204K13Rik rna, D4Wsu53e rna, Lrrc71 rna, Rcl1 rna, Arhgap23 rna, Ahcy rna, Bhlhe40 rna, Cyb5r1 rna, Bag3 rna, Ivns1abp rna, Lphn1 rna, Ak2 rna, Spcs3 rna, Tug1 rna, Nedd8 rna, B4galt1 rna, Pitpnm2 rna, 2410001C21Rik rna, Actc1 rna, Rasal1 rna, Rnf123 rna, TDPOZ1 rna, 1300001I01Rik rna, Xrcc6bp1 rna, Rer1 rna, Cyb5b rna, Pcnp rna, Stmn1 rna, Nup62 rna, Gna11 rna, Ncapd2 rna, Dpp7 rna, Vipas39 rna, Arfgap1 rna, Cd72 rna, Mll2 rna, Klhdc2 rna, Mll3 rna, Rmnd1 rna, 2810008D09Rik rna, Wdr77 rna, Slc35c2 rna, Tlk2 rna, Pdcd6 rna, Irf3 rna, Rgl2 rna, Rrnad1 rna, Clk1 rna, BC005624 rna, Zcchc17 rna, Fermt3 rna, Dync1li1 rna, Ing4 rna, Ace rna, Mettl22 rna, Tef rna, Dnaja3 rna, Pafah1b3 rna, Pdcd11 rna, Atp2a1 rna, Sall1 rna, Ctsa rna, Atg4d rna, Rbm6 rna, Slc25a12 rna, Psmb7 rna, Dctn2 rna, Ino80 rna, Chtop rna, Fbxl3 rna, Bmi1 rna, Csnk1d rna, Arl1 rna, Clcn4-2 rna, Tuba3a rna, Oxct1 rna, Trim25 rna, Tbc1d23 rna, Pnp rna, Mbtd1 rna, Trim11 rna, Akt3 rna, Kif1c rna, Prpsap1 rna, Smap2 rna, Larp1 rna, Olfr456 rna, Supt4h1 rna, Spata2 rna, Uhrf1bp1l rna, Sae1 rna). rna immunoprecipitation, B cell, spleen, PMID 23553835